Relations of Homo sapiens NCBP2L in Comparative Toxicogenomics Database, through Pathway Commons

NCBP2L is affected by aflatoxin B1 [PMID 30157460].